# SLC26A3
Organism: Homo sapiens

Complexes listed under this subunit:
- SLC26A3 x2 [PDB; PDB:8x1r, PDB:8iet, PDB:7xuh, PDB:8x1t, PDB:8x2n, PDB:8x1q, PDB:7xul, PDB:8x1s]